MNXR194731: lysine--tRNA ligase

Reaction: LysRS + Ant-tRNA(Lys) = Enzyme-ligand complex
Not balanced or not checked.
Compounds:
- LysRS (MNXM1137166; sabiorkM:31379)
- Ant-tRNA(Lys) (MNXM1137167; sabiorkM:31380)
- Enzyme-ligand complex (MNXM162296; sabiorkM:29030)
EC numbers: 6.1.1.6 (lysine--tRNA ligase)

The same reaction in each source database:
- SABIO-RK 15261: LysRS + Ant-tRNA(Lys) = Enzyme-ligand complex
